PSTPIP1 (proline-serine-threonine phosphatase interacting protein 1)
Signalling relations curated in SPIKE. Organism: Homo sapiens.

- Upstream: MYC inhibits (-) PSTPIP1 by transcription regulation. MYC putative target genes [Zeller 2006, PMID 17093053]
- Upstream: ABL1 activates (+) PSTPIP1 by phosphorylation [Colicelli 2010, PMID 20841568] [Cong 2000, PMID 11163214]
- Downstream: PSTPIP1 inhibits (-) ABL1 by physical interaction [Colicelli 2010, PMID 20841568] [Cong 2000, PMID 11163214]
- Interacts with: DDX21 (Y2H) [PMID 17145710, 17353931]; CD2 (IP) [PMID 9857189, 12530983, 16189514]; FASLG [PMID 16204241, 19807924]; RUVBL1 (IP) [PMID 17353931]; RPL26 (Y2H) [PMID 17145710, 17353931]; RPL23A (Y2H) [PMID 17145710, 17353931]; RPL18A (Y2H) [PMID 17145710, 17353931]; RPL21 (IP) [PMID 17353931]; RPL36A (Y2H) [PMID 17145710, 17353931]; RPL37A (Y2H) [PMID 17145710, 17353931]; RPL31 (IP) [PMID 17353931]; RPL29 (Y2H) [PMID 17145710, 17353931]; RPL32 (Y2H) [PMID 17145710, 17353931]; RPL34 (IP) [PMID 17353931]; RPL35A (Y2H) [PMID 17145710, 17353931]; RPL28 (Y2H) [PMID 17145710]; RPL3 (IP) [PMID 17353931]; BZW2 (Y2H) [PMID 17145710, 17353931]; KMT2B (IP) [PMID 17353931]; PTPN1 [PMID 9857189]; PTPN12 [PMID 14707117]; FDFT1 (IP) [PMID 17353931]; WAS (IP) [PMID 14707117, 16189514]; BZW1 (IP) [PMID 17353931]; RPL36 (IP) [PMID 17353931]
- Interacts with: ANAPC2 (Y2H) [PMID 17145710]; GNL3 (Y2H) [PMID 17145710, 17353931]; RPL35 (Y2H) [PMID 17145710, 17353931]; SUCO (Y2H) [PMID 17145710, 17353931]; DSP (Y2H) [PMID 17145710]; CD2AP [PMID 12530983]; KIF14 (Y2H) [PMID 17145710, 17353931]; TAF1L (Y2H) [PMID 17145710]; AKAP9 (Y2H) [PMID 17145710, 17353931]; ERRFI1 (IP) [PMID 17353931]; ATIC (Y2H) [PMID 17145710, 17353931]; APC2 (IP) [PMID 17353931]; SCG5 (Y2H) [PMID 17145710, 17353931]